Ortholog: 5-oxoprolinase (ATP-hydrolysing) subunit B
KEGG ortholog K23123
Symbol: pxpB
EC: 3.5.2.9

Reactions catalysed:
* ATP + 5-Oxoproline + 2 H2O <=> ADP + Orthophosphate + L-Glutamate (R00251)

Pathways:
* Glutathione metabolism (map00480)
* Metabolic pathways (map01100)

Functional classification:
* Enzymes > 3. Hydrolases > 3.5  Acting on carbon-nitrogen bonds, other than peptide bonds > 3.5.2  In cyclic amides > 3.5.2.9  5-oxoprolinase (ATP-hydrolysing)

Genes in model organisms:
* Escherichia coli K-12 MG1655: pxpB
* Pseudomonas aeruginosa PAO1: PA2111, PA4510

Cross-references:
* COG: COG2049
* GO: 0017168

References:
* Niehaus TD et al. Discovery of a widespread prokaryotic 5-oxoprolinase that was hiding in plain sight. J Biol Chem 292:16360-16367 (2017) doi:10.1074/jbc.M117.805028
